Trilobatin, a Natural Food Additive, Exerts Anti-Type 2 Diabetes Effect Mediated by Nrf2/ARE and IRS-1/GLUT2 Signaling Pathways
Trilobatin, a Natural Food Additive, Exerts Anti-Type 2 Diabetes Effect Mediated by Nrf2/ARE and IRS-1/GLUT2 Signaling Pathways. Yan-Ling Shi, et al. Front Pharmacol. 2022;13:828473. PMC8829035, F9

A schematic showing the underlying mechanisms of the anti-T2DM effect of TLB in KK-Ay mice. TLB relieved oxidative stress by activating the Nrf2/ARE signaling pathway and mitigated insulin resistance by regulating the insulin signaling transduction pathway in KK-Ay mice.

Text mining of the figure suggests these Homo sapiens genes: KEAP1, NQO1, CAT, INS, PIR
Text mining of the figure suggests these Mus musculus genes: Keap1, Nfe2l2, 106821731, Nq1, Cat, Pir
